4-imidazolone-5-propanoate:oxygen oxidoreductase
KEGG reaction R00069

Equation
Hydantoin-5-propionate + Hydrogen peroxide <=> 4-Imidazolone-5-propanoate + Oxygen + H2O

Compounds
H2O (C00001, H2O)
Oxygen (C00007, O2)
Hydrogen peroxide (C00027, H2O2)
4-Imidazolone-5-propanoate (C03680, C6H8N2O3)
Hydantoin-5-propionate (C05565, C6H8N2O4)

Substrate-product pairs
4-Imidazolone-5-propanoate / Hydantoin-5-propionate (RC00969)
Oxygen / Hydrogen peroxide (RC02755)

Pathways
Histidine metabolism (map00340)

Enzymes
xanthine oxidase (EC 1.17.3.2)
(EC 1.14.13.-)
